Text mining of the figure suggests these Homo sapiens genes: PTEN, BAD, TXNIP, HK2, GAPDH

Caption: This simplified figure highlights components of the phosphoinositide 3-kinase (PI3K)-regulated cellular signalling events that occur downstream of the interaction between insulin and its receptor. While a myriad of growth factors and their cognate receptors (such as insulin growth factor or epidermal growth factor) activate PI3K signalling, here we highlight the insulin receptor, which is of particular importance to the systemic feedbacks central to this Review. The effects of insulin are mediated through both AKT-dependent (left side) and AKT-independent mechanisms (right side). From an evolutionary perspective, systemic insulin drives the intracellular PI3K signalling pathway to integrate systemic nutrient status and cellular metabolism with cellular functions, including proliferation and survival. This function enables insulin to coordinate cellular activities with systemic features, such as glucose availability, and provides a unified mechanism for the generation and utilization of key metabolites, such as deoxyribonucleotide triphosphates (dNTPs). Under normal conditions, this integration of systemic and cellular activity protects the organism by linking metabolic requirements and cellular growth, thereby constraining cellular activities based on systemic factors. In the context of oncogenic transformation, this integration makes the insulin–PI3K signalling axis a vulnerability, as activating mutations in oncogenes (encoding p110 and AKT) or inactivating mutations in tumour suppressors (encoding p85 and phosphatase and tensin homologue (PTEN)) can decouple this integration. IRS, insulin receptor substrate; LDH, lactate dehydrogenase; MTHF, 5,10-methenyltetrahydrofolate; PDK, phosphoinositide-dependent kinase; PIP2, phosphatidylinositol 4,5-bisphosphate; PIP3, phosphatidylinositol 3,4,5-trisphosphate; PPP, pentose phosphate pathway.
Paper: Insulin–PI3K signalling: an evolutionarily insulated metabolic driver of cancer. Benjamin D. Hopkins, et al. Nat Rev Endocrinol. ;16(5):276-283. PMC7286536, F1
Pathway figure: Insulin regulates glycolysis through both AKT-dependent and AKT-independent mechanisms
